Compound: 2-Oxosuccinamate
KEGG compound C02362
Also called: 2-Oxosuccinamic acid; gamma-Aminooxaloacetate; Oxaloacetamide

## Properties
Formula: C4H5NO4
Exact mass: 131.0219
Mol weight: 131.09

## Reactions
2-Oxosuccinamate + H2O <=> Oxaloacetate + Ammonia (R00348, EC 3.5.1.3)
L-Asparagine + 2-Oxo acid <=> 2-Oxosuccinamate + L-Amino acid (R01346, EC 2.6.1.14)

## Pathways
Alanine, aspartate and glutamate metabolism (map00250)
Metabolic pathways (map01100)

## Cross-references
PubChem: 5407
NIKKAJI: J2.362.002B
